Category: Middle Cerebral Artery Occlusion
Organism: Homo sapiens
Source: DisGeNet, disease

Members (33):
ADORA1, ALOX5, ATF3, C3, CCL2, CCL7, CXCL2, CXCR2, EDN1, FGF21, FOS, GABRA6, HSPD1, ICAM1, IGF1, IL11, IL1B, IL22, IL6, IL6ST, JUNB, MMP9, NGF, PLAT, PLAU, PLD1, S100A5, SERPINH1, SOD2, SPHK2, STAT3, TNFAIP6, XDH